# SELPLG
Organism: Homo sapiens
Protein name: P-selectin glycoprotein ligand 1

Ligands in cell-cell communication lists:
- SELP (P-selectin): listed by CellPhoneDB (via LIANA), HPMR (via LIANA), NicheNet v1, NicheNet v2, OmniPath ligrecextra; most lists have ligand and receptor the other way round; PMID 26627825, 19118202, 11081633, 9129046, 10713099, 9128259, 17145710, 17064811
- SELE (E-selectin): listed by CellPhoneDB (via LIANA), NicheNet v1, NicheNet v2, OmniPath ligrecextra; most lists have ligand and receptor the other way round; predicted; PMID 9128259, 8621728
- SELL (L-selectin): listed by CellPhoneDB (via LIANA), NicheNet v1, NicheNet v2, OmniPath ligrecextra; most lists have ligand and receptor the other way round; predicted; PMID 10725346
- VCAN (Versican core protein): listed by Cellinker (via LIANA), NicheNet v2
- BACE1 (Beta-secretase 1): listed by NicheNet v2
- CTSG (Cathepsin G): listed by NicheNet v1; predicted
- VSIR (V-type immunoglobulin domain-containing suppressor of T-cell activation): listed by ConnectomeDB2025; PMID 31645726